The Unimolecular Artificial Potassium Ion (K+) Channel (UAK+C) Family (TC 1.D.247)

Transporter Classification Database family. Class 1: Channels/Pores; subclass 1.D: Non-Ribosomally Synthesized Channels.

The Unimolecular Artificial Potassium Ion (K+) Channel (UAK+C) Family

Unimolecular APTs attempt to mimic the functions and properties of natural ones by using a single molecular backbone (Yuan et al. 2024). In comparison to supramolecular self-assembled channels whose components might dissociate from time to time, they are generally characterized by having greater channel stability and thus often a long channel duration. By introducing different functional groups or side chains on both the interior and exterior of the channels, it becomes possible to drastically modulate the channel's solubility and ion transport properties. Classical macrocycles such as crown ethers, cyclodextrins, pillar[n]arenes, and cucurbituron are commonly used for constructing macrocyclic ion channels. These macrocycles possess cavity structures for selective ion binding and a certain degree of lipophilicity for insertion into lipid membranes.

First reported by Pedersen in 1967 and characterized by having multiple –OCH2CH2–ether repeating units, crown ethers exhibit hydrophilic cavities due to the inward-facing O-atoms, with the outward-facing ethyl portions provide a lipophilic shell. The optimal polyether ring size for binding different alkali cations was systematically evaluated by Frensdorff, revealing a close correlation between ring size (hole) and ionic radius that 15-crown-5, 18-crown-6 and 21-crown-7 selectively favors Na+, K+, and Cs+, respectively (Yuan et al. 2024). Both the unique amphiphilicity and binding selectivity make crown ethers a good ion-binding and -transporting motif for constructing APCs, and in some cases, selective recognition and transport of specific ions have been achieved.

While the crystal structure of a polyfunctional macrocyclic K+ complex provides a solid-state model of a K+ channel, Nolte reported the very first artificial channel-type ionophore system constructed by appending benzo-18-crown-6 groups to the isocyanide-based helical polymeric scaffold in 1984 (Yuan et al. 2024). In 1990, Gokel et al. elegantly conceptualized an entirely new class of crown ether-derived ion channels called hydraphiles (e.g., 4 in Fig. 3). These hydrophile molecules feature two end crown ethers with a tunable separation distance, reaching into the two sides of the bilayer membrane to receive and release ions, and one central crown ether, providing an internal relay station to balance out the energetic penalty the ion experienced in the membrane center. Despite their extremely simple structures, these hydraphiles can serve as excellent ion channels, inspiring further studies on the development of artificial ion channels based on crown ethers.

Fig. 3 Chemical structures of channels 4 and 5.

In 2017, Barboiu et al. synthesized bis(benzo-15-crown-5ether-ureido)-pillar[5]arene compound 5 (Fig. 3) by combining a column aryl with a crown ether (Yuan et al. 2024). Compound 5 features a column 5-aryl as its central scaffold, with 15-crown-5 ether moieties attached on both sides to selectively bind cations. Upon insertion into lipid bilayers, compound 5 spontaneously forms ion channels. To assess its bilayer transport activity, compound 5 was co-solubilized with l-α-phosphatidylcholine prior to large unilamellar vesicle (LUV) formation, and a pH gradient assay was conducted. The results revealed the selective transport of K+ and Rb+ with a SK+/SNa+ ratio of up to 5. Based on previous findings by Barboiu et al., it was proposed that the 15-crown-5 ether group could form a sandwich-type complex with K+ that replaces the hydration layer of K+ within the lipid membrane. In contrast, the smaller size of Na+ does not match the inner lumen of the crown ether, resulting in incomplete compensation of dehydration energy. Thus, selective transport of K+ is achieved through this mechanism.

Recently, Liu et al. studied a new class of APTs, 6a–6c, derived from single-chain block copolymer through a “one-pot” copolymerization reaction (Yuan et al. 2024).Up to four types of functional motifs including Benzo-18-crown-6 groups were appended onto the polymeric backbone (Fig. 4a–c). Among these four motifs, the crown units allow the selective transport of potassium ions at certain monomer ratios. The introduction of cholesterol groups helps to firmly anchor the polymer into the hydrophobic lipid membrane region while increasing their membrane insertion ability. They may also align the crown units in some ways, eventually generating a transmembrane pathway for transporting K+ ions, with SK+/SNa+ values of 4.3 to 11.3 for 6a and 6b, respectively. Considering a strong binding between the ammonium ion and the 8-crown-6 unit, the incorporation of hexylamine groups, which interact with crown ethers strongly in low pH but weakly in high pH, provides the channel with a pH-dependent gating ability. That is, under acidic conditions, the protonated amine group forms a complex with the crown ether, thereby blocking the channel, with the channel re-opened after such complexes dissociate under alkaline conditions (Fig. 4e).

Fig. 4 Chemical structures and schematic representations of (a) 6a, (b) 6b and (c) pH-sensitive 6c. (d) Cartoon illustration of the artificial K+-selective transmembrane nanochannel based on 6b. (e) Schematic representation of 6c with tunable pH-gated characteristics.

Cyclodextrins are oligosaccharides composed of 6–8 glucose molecules linked by α-1,4-glycosidic bonds. They possess hydrophobic cavity interiors capable of forming complexes with various guest molecules. Artificial ion channels are formed by designing suitable cyclodextrin structures and introducing appropriate functional groups. Xin et al. successfully synthesized artificial potassium ion channels, 7a–7c, by combining columnar aromatic hydrocarbons with cyclodextrins (Fig. 5a) (Yuan et al. 2024). Among these molecules 7a, with the shortest connecting chain between columnar aromatic hydrocarbons and cyclodextrins, exhibited a more rigid structure and showed the highest activity in transporting potassium ions compared to the longer connecting chains 7a–7c. All three molecules showed stronger potassium ion selectivity relative to sodium ions, with K+/Na+ permeability ratios of 4.3, 4.5, and 4.0, respectively. More recently, Xin et al. used α-cyclodextrin as the backbone and introduced peptide chains containing characteristic sequences (TVGYG) to simulate a pore-forming core in a natural potassium channel. Additionally, multiple tryptophan residues were incorporated at the molecular end as anchors to enhance the channel's ability to insert into the membrane (Yuan et al. 2024). The synthesized channels, namely 8a–8c (Fig. 5b), all exhibit high selectivity for K+/Na+ ions. Their K+/Na+ permeability (P) ratios, calculated using the Goldman–Hodgkin–Katz equation, are 7.8 (8a), 8.0 (8b), and 8.2 (8c). The transport activities of these channels align with those of natural potassium channels, where K+ ≈ Rb+ > Cs+ > Na+ > Li+. In cells, excessive efflux of potassium ions disrupts cellular homeostasis and induces cell apoptosis. In cytotoxicity assays, channel 8b exhibited excellent anticancer activity. For the cell lines HeLa, MCF-7 and HCT-116, the IC50 values of channel 8b are 0.80 μM, 0.94 μM and 4.83 μM, respectively.

Fig. 5 (a) Molecular design of voltage-driven channels 7a–7c and how ion transports through them. (b) Molecular design and structures of channels 8a–8c. (c) Structure and 3D geometry of the synthetic nanopores 9. Length of side chain: 23.0 Å. Cavity size: 6 and 12 Å. (d) Structure of channels 10

Columnar aromatic hydrocarbons such as pillar[n]arenes consist of interconnected aromatic rings arranged cyclically with high lipophilicity, enabling their insertion into cell membranes. These molecules possess a central cavity that can encapsulate guest molecules. Chemists have shown interest in columnar aromatic hydrocarbons due to their straightforward synthesis, presence of functional groups at both ends of the macrocycle, customizable structural designs, fixed inner cavity diameter, symmetrical structure, and inherent rigidity. In 2021, Feng et al. constructed a stable unimolecular nanopore using the extended pillararene macrocycle 9 as the macrocyclic backbone (Fig. 5c). The benzene ring constituting the cavity of molecule 9 is electron-rich, enabling interactions with cations and exhibiting remarkable selectivity for potassium/sodium ions. With increasing ion concentration, the selectivity of potassium ions is enhanced, and the ratio of potassium ion conductance to sodium ion conductance reaches 21 at 2 M. Unlike the folding of polymers and ab initio design of proteins, this purely chemical synthesis method enables precise control over the chemical composition and structure of nanopores, providing a promising strategy for designing novel synthetic nanopores. Zhu et al. designed and synthesized a novel class of synthetic transmembrane channel molecules 10 based on acyclic cucurbiturils (ACBs) and pillar[5] arene (PA[5]). In this study, three channel molecules with varying chain lengths, namely 10a, 10b and 10c (Fig. 5d), were prepared. Fluorescence vesicle experiments revealed that all three channel molecules could efficiently integrate into the phospholipid bilayer and exhibit selectivity towards potassium ions. The order of transport activity for 10 was found to be K+ > Na+ > Li+ > Rb+ > Cs+, resembling the selectivity pattern observed in natural potassium channels. Notably, possessing the shortest chain length that closely matches the thickness of the lipid bilayer, 10a displays the best alkali metal cation transport ability. Subsequent whole-cell patch clamp experiments confirmed that all three channel molecules are capable of forming ion channels in HEK293T cell membranes. This structural design offers a novel approach to the development of biomimetic potassium ion channels.

Aside from conventional macrocyclic molecules, aromatic helical foldamers have also emerged as promising scaffolds for constructing artificial potassium channels. They offer a rigid non-collapsible cavity, with their modular backbones readily tunable to access diverse architectures, enabling more tailored structure-based design with improved predictability of folding patterns, cavity dimensions and functions. In 2020, the Zeng group developed a facile one-pot protocol for preparing pyridine/diazine-containing helical foldamers with high K+/Na+ selectivity (Fig. 6a). The foldamer backbone adopts a stable helical conformation enforced through differential electrostatic repulsions among the heteroaromatic N- and O-atoms arrayed along the main chain helical trajectory. The lengths of channels P23 and P27 measure 2.3 nm and 2.7 nm, respectively, matching the thickness of the lipid membrane. Enclosing a channel cavity diameter of about 0.3 nm, the helically arranged N- and O-atoms create a strongly electron-rich environment, allowing for selective transport of K+ ions, demonstrating K+/Na+ selectivity factors of 16.3 and 12.6 for P23 and P27, respectively, values that exceed many other potassium channels.

Fig. 6 (a) Molecular design of helical foldamer channels Pn (n = number of repeating units). (b) Schematic of the structures of the 11a–11c. (c) Structures of molecule 12a–12c

For other types of artificial (man-made) molecules with K+ channel activity, see Yuan et al. 2024.